Lymphocryptovirus nuclear antigen 2
KEGG ortholog K19457
Symbol: EBNA2

Pathways:
- Epstein-Barr virus infection (map05169)
- Viral carcinogenesis (map05203)

Networks:
- Epstein-Barr virus (EBV) (nt06165)
- EBV EBNALP RBP-Jk-mediated transcription (N00224)
- EBV EBNA2 to RBP-Jk-mediated transcription (N00225)

Functional classification:
- KEGG Orthology (KO) > Brite Hierarchies > Viral protein families > Viral proteins
- Viral proteins > dsDNA viruses > Epstein-Barr virus (Human herpesvirus 4)

References:
- Pan SH et al. Epstein-Barr virus nuclear antigen 2 disrupts mitotic checkpoint and causes chromosomal instability. Carcinogenesis 30:366-75 (2009) PMID:19126642
